MNXR203873: reaction in the MetaNetX namespace

Reaction: S-adenosyl-L-homocysteine (MNXM1102167) + 31-DMT or M-II, 31-O-desmethyl tacrolimus (MNXM1560264) + H(+) (MNXM1) = S-adenosyl-L-methionine (MNXM1363767) + 15, 31-O-Didesmethyl-tacrolimus (MNXM1560249)
Mass and charge balanced.

The same reaction in each source database:
- VMH 1531TALThr: S-Adenosyl-L-homocysteine + h + 31-DMT or M-II, 31-O-desmethyl tacrolimus => S-Adenosyl-L-methionine + 15, 31-O-Didesmethyl-tacrolimus
